Fosphenytoin Predicted Metabolism Pathway (SMP0174535, PW176210)

Organism: Homo sapiens
Category: Metabolic

Description
Metabolites of Fosphenytoin are predicted with biotransformer.

Proteins
Cytochrome P450 3A4 (CYP3A4, P08684)

Compounds and other labels in the diagram
Fosphenytoin; Liver

References
PMID 35536252, PMID 11181494, PMID 3460094, PMID 3267210